Glucosyloxyanthraquinone
KEGG compound C03503

## Properties
  Formula: C20H18O8
  Exact mass: 386.1002
  Mol weight: 386.35

## Reactions
  UDP-glucose + Hydroxyanthraquinone <=> UDP + Glucosyloxyanthraquinone (R04108, EC 2.4.1.181)

## Classification
  Glycosides > O-glycosides > Anthraquinone glycosides

## Cross-references
  PubChem: 6315
  ChEBI: 24293
  NIKKAJI: J1.093.645D
